iEC042_1314: iron metabolism
Organism: Escherichia coli 042
2 reactions and 2 genes.

1. Iron transporter
   Iron [extracellular space] ⇌ Iron [periplasm]
   Genes: ybtP or ybtQ

2. Iron transporter
   Iron [periplasm] ⇌ Iron [cytosol]
   Genes: ybtP or ybtQ

Genes: ybtP, ybtQ